NRARP: pathway-derived functional interactions
Reactome functional interaction network. Organism: Homo sapiens.

- NRARP is acted on by [expression control] ZBTB7A.